iEC1344_C: Tyrosine, Tryptophan, and Phenylalanine Metabolism
Organism: Escherichia coli C
24 reactions and 26 genes.
The model file names no subsystems; reactions are grouped by the subsystem or pathway that their identifiers have in BiGG, VMH, KEGG or MetaCyc, so a group may be only a fragment of its pathway.

1. 3-deoxy-D-arabino-heptulosonate 7-phosphate synthetase, EC 2.5.1.54
   D-Erythrose 4-phosphate + H2O + Phosphoenolpyruvate => 2-Dehydro-3-deoxy-D-arabino-heptonate 7-phosphate + Phosphate  (cytosol)
   Genes: AroF [locus_4082] or AroG [locus_51] or AroH [locus_2647]
   Rhea 14718, 14719; KEGG R01826; MetaNetX MNXR97218

2. 3-dehydroquinate synthase, EC 4.2.3.4
   2-Dehydro-3-deoxy-D-arabino-heptonate 7-phosphate => 3-Dehydroquinate + Phosphate  (cytosol)
   Genes: AroB [locus_2334]
   Rhea 21968, 21970; KEGG R03083; MetaNetX MNXR97447

3. 3-dehydroquinate dehydratase, irreversible, EC 4.2.1.10
   3-Dehydroquinate => 3-Dehydroshikimate + H2O  (cytosol)
   Genes: AroD [locus_2660]
   Rhea 21099, 21097; KEGG R03084; MetaNetX MNXR97449

4. Shikimate dehydrogenase, EC 1.1.1.25, 1.1.1.282
   3-Dehydroshikimate + H+ + Nicotinamide adenine dinucleotide phosphate - reduced <=> Nicotinamide adenine dinucleotide phosphate + Shikimate  (cytosol)
   Genes: YdiB [locus_2661] or AroE [locus_3699]
   Rhea 17739, 17738; KEGG R02413; MetaNetX MNXR104378

5. Shikimate kinase, EC 2.7.1.71
   ATP + Shikimate => ADP + H+ + Shikimate 5-phosphate  (cytosol)
   Genes: AroK [locus_2335] or AroL [locus_4190]
   Rhea 13121, 13122; KEGG R02412; MetaNetX MNXR104379

6. 3-phosphoshikimate 1-carboxyvinyltransferase, EC 2.5.1.19
   Phosphoenolpyruvate + Shikimate 5-phosphate <=> 5-O-(1-Carboxyvinyl)-3-phosphoshikimate + Phosphate  (cytosol)
   Genes: AroA [locus_253]
   Rhea 21259, 21257; KEGG R03460; MetaNetX MNXR103226

7. Chorismate synthase, EC 4.2.3.5
   5-O-(1-Carboxyvinyl)-3-phosphoshikimate => Chorismate + Phosphate  (cytosol)
   Genes: AroC [locus_1295]
   Rhea 21020, 21023; KEGG R01714; MetaNetX MNXR96709

8. Anthranilate synthase, EC 4.1.3.27
   Chorismate + L-Glutamine => Anthranilate + L-Glutamate + H+ + Pyruvate  (cytosol)
   Genes: TrpD [locus_3512] and TrpE [locus_3511]
   Rhea 21734, 21733; KEGG R00986; MetaNetX MNXR95843

9. Acetyl-CoA:anthranilate acetyltransferase
   Acetyl-CoA + Anthranilate => N-Acetylanthranilate + Coenzyme A  (cytosol)
   Genes: NhoA [locus_3746]
   Rhea 28551, 28550; MetaNetX MNXR95213

10. Anthranilate phosphoribosyltransferase, EC 2.4.2.18
   Anthranilate + 5-Phospho-alpha-D-ribose 1-diphosphate => Diphosphate + N-(5-Phospho-D-ribosyl)anthranilate  (cytosol)
   Genes: TrpD [locus_3512]
   Rhea 11771, 11770; KEGG R01073; MetaNetX MNXR95842

11. Phosphoribosylanthranilate isomerase (irreversible), EC 5.3.1.24
   N-(5-Phospho-D-ribosyl)anthranilate => 1-(2-Carboxyphenylamino)-1-deoxy-D-ribulose 5-phosphate  (cytosol)
   Genes: TrpC [locus_3513]
   Rhea 21543, 21542; KEGG R03509; MetaNetX MNXR103156

12. Indole-3-glycerol-phosphate synthase, EC 4.1.1.48
   1-(2-Carboxyphenylamino)-1-deoxy-D-ribulose 5-phosphate + H+ => C'-(3-Indolyl)-glycerol 3-phosphate + CO2 + H2O  (cytosol)
   Genes: TrpC [locus_3513]
   Rhea 23476, 23479; KEGG R03508; MetaNetX MNXR100814

13. Tryptophan synthase (indoleglycerol phosphate), EC 4.2.1.20
   C'-(3-Indolyl)-glycerol 3-phosphate + L-Serine => Glyceraldehyde 3-phosphate + H2O + L-Tryptophan  (cytosol)
   Genes: TrpA [locus_3515] and TrpB [locus_3514]
   Rhea 10535, 10533; KEGG R02722; MetaNetX MNXR104343

14. Tryptophanase (L-tryptophan), EC 4.1.99.1
   H2O + L-Tryptophan <=> Indole + Ammonium + Pyruvate  (cytosol)
   Genes: TnaA [locus_801]
   Rhea 19556, 19553; KEGG R00673; MetaNetX MNXR104941

15. Tryptophan synthase (indole), EC 4.2.1.122, 4.2.1.20
   Indole + L-Serine => H2O + L-Tryptophan  (cytosol)
   Genes: TrpA [locus_3515] and TrpB [locus_3514]
   Rhea 26436, 26435; KEGG R00674; MetaNetX MNXR104946

16. Tryptophan synthase (indoleglycerol phosphate), EC 4.1.2.8, 4.2.1.20
   C'-(3-Indolyl)-glycerol 3-phosphate => Glyceraldehyde 3-phosphate + Indole  (cytosol)
   Genes: TrpA [locus_3515] and TrpB [locus_3514]
   Rhea 14082, 14081; KEGG R02340; MetaNetX MNXR99889

17. Phenylalanine transaminase, EC 2.6.1.57, 2.6.1.5, 2.6.1.9, 2.6.1.1
   2-Oxoglutarate + L-Phenylalanine <=> L-Glutamate + Phenylpyruvate  (cytosol)
   Genes: TyrB [locus_3789] or AspC [locus_273] or IlvE [locus_2759]
   Rhea 25153, 25155; KEGG R00694; MetaNetX MNXR126234

18. Tyrosine transaminase, EC 2.6.1.57, 2.6.1.5, 2.6.1.9, 2.6.1.1
   2-Oxoglutarate + L-Tyrosine <=> 3-(4-Hydroxyphenyl)pyruvate + L-Glutamate  (cytosol)
   Genes: TyrB [locus_3789] or AspC [locus_273]
   Rhea 15094, 15096; KEGG R00734; MetaNetX MNXR105000

19. Chorismate mutase, EC 5.4.99.5
   Chorismate => Prephenate  (cytosol)
   Genes: PheA [locus_4084] or TyrA [locus_4083]
   Rhea 13897, 13899; KEGG R01715; MetaNetX MNXR96708

20. Prephenate dehydrogenase, EC 1.3.1.12
   Nicotinamide adenine dinucleotide + Prephenate => 3-(4-Hydroxyphenyl)pyruvate + CO2 + Nicotinamide adenine dinucleotide - reduced  (cytosol)
   Genes: TyrA [locus_4083]
   Rhea 13872, 13870; KEGG R01728; MetaNetX MNXR103121

21. Prephenate dehydratase, EC 4.2.1.91, 4.2.1.51
   H+ + Prephenate => CO2 + H2O + Phenylpyruvate  (cytosol)
   Genes: PheA [locus_4084]
   Rhea 21648, 21649; KEGG R01373; MetaNetX MNXR126086

22. Quinate dehydrogenase, EC 1.1.1.24, 1.1.1.282
   Nicotinamide adenine dinucleotide + Quinate <=> 3-Dehydroquinate + 2 H+ + Nicotinamide adenine dinucleotide - reduced  (cytosol)
   Genes: YdiB [locus_2661]
   Rhea 22365, 22367; KEGG R01872; MetaNetX MNXR103398

23. Phospho-L-tyrosine phosphatase (periplasmic)
   H2O + Phosphotyrosine => Phosphate + L-Tyrosine  (periplasm)
   Genes: AphA [locus_3792]
   Rhea 30866, 30863; MetaNetX MNXR104998

24. Amidase, EC 3.5.1.4
   H2O + Indole 3 acetamide => Indole 3 acetate + Ammonium  (cytosol)
   Genes: locus_2820 or locus_175
   Rhea 34373, 34371; KEGG R03096; MetaNetX MNXR95814